Candidate Homo sapiens genes, from OCR of the figure and alias matching: ATR, PTS, MYT1

Caption: Cyclins and cell cycle regulation is the top pathway downregulated by citalopram treatment. This figure represents the cyclins and cell cycle regulation pathway as the top signaling pathway downregulated with a significant p value (p value = 1.98E − 02) due to citalopram treatment. IPA identifies this pathway as it involves differentially methylated genes from our dataset like cyclin B, HDAC, and P2A that are upregulated (red) and cyclin D1 and Dp1 that are downregulated (green). The color intensity is proportional to the extremity of upregulation or downregulation.
Paper: The Effect of Citalopram on Genome-Wide DNA Methylation of Human Cells. Riya R. Kanherkar, et al. Int J Genomics. 2018;2018:8929057. PMC6083487, F4
Pathway figure: Cyclins and cell cycle regulation is the top pathway downregulated by citalopram treatment
